N-Formylmethionine
Mus musculus, Comparative Toxicogenomics Database, MeSH D009239

Effects on cell and tissue processes:
- [Diquat affects amino acid metabolic process] which results in decreased abundance of N-Formylmethionine, in Kidney (PMID 36851058)
